calystegine biosynthesis

Source: MetaCyc pathway diagram

Processes:
1. tropinone + NADPH + H+ => NADP+ + pseudotropine
   catalysed by: TRII; tropinone reductase
2. pseudotropine => an unknown compound
3. CO2 + N-methyl-Δ1-pyrrolinium cation => hygrine
4. hygrine => an unknown compound
5. an unknown compound => tropinone
6. an unknown compound => calystegine A3

Identifier: PWY-5318
